Relations of Homo sapiens OR4B1 in Comparative Toxicogenomics Database, through Pathway Commons
Gene-to-gene relations here were derived automatically, often by joining two papers through a shared chemical. They need not mean that one gene acts on the other.

OR4B1 is affected by CGP 52608 [PMID 28238834]; benzo[a]pyrene [PMID 27901495].
OR4B1 is in a complex with RORA.